Icotidine (USAN)
KEGG drug D04494

[Properties]
- Formula: C21H25N5O2
- Exact mass: 379.2008
- Mol weight: 379.46

[Efficacy]
- Antihistaminic, H1 and H2 receptor antagonist

[Targets]
- HRH1
- HRH2

[Pathways of the targets]
- Neuroactive ligand-receptor interaction (hsa04080)
- Inflammatory mediator regulation of TRP channels (hsa04750)

[Interactions]
- Drug interaction

[Class]
- Anti-allergic agent
- DG01557  Histamine receptor antagonist
- DG01482  Histamine receptor H1 antagonist
- Gastrointestinal agent
- DG01975  Agents for peptic ulcer
- DG01481  Histamine receptor H2 antagonist

[Classification]
- Drug groups > Anti-allergic agent > DG01557  Histamine receptor antagonist > DG01482  Histamine receptor H1 antagonist
- Drug groups > Gastrointestinal agent > DG01975  Agents for peptic ulcer > DG01481  Histamine receptor H2 antagonist
- Target-based classification of drugs > G Protein-coupled receptors > Rhodopsin family > Histamine > HRH1
- Target-based classification of drugs > G Protein-coupled receptors > Rhodopsin family > Histamine > HRH2

[Cross-references]
- CAS: 71351-79-6
- PubChem: 47206342
- LigandBox: D04494
- NIKKAJI: J370.122K
